Kinetic measurements of one enzymatic reaction
Arabidopsis thaliana: ADP-ribose diphosphatase (EC 3.6.1.13), NUDT23 (P93740). Source: Molecular characterization of organelle-type Nudix hydrolases in Arabidopsis (PMID 18815383).
  forward direction; tissue leaf; cofactor Mg2+
  values for mutant without transit peptide N-terminal His-tagged, pH 8.0, 37.0 °C: Km(ADPribose) 0.000386 M, kcat(ADPribose) 0.81 s^-1, kcat/Km(ADPribose) 2100 M^-1 s^-1
Arabidopsis thaliana: ADP-sugar diphosphatase (EC 3.6.1.21), NUDT14 (Q9SZ63). Source: Molecular characterization of organelle-type Nudix hydrolases in Arabidopsis (PMID 18815383).
  forward direction; tissue leaf; cofactor Mg2+
  values for mutant without transit peptide N-terminal His-tagged, pH 8.0, 37.0 °C: Km(ADPribose) 1.3e-05 M, kcat(ADPribose) 6.7 s^-1, kcat/Km(ADPribose) 5.4e+05 M^-1 s^-1
Bacillus methanolicus: ADP-ribose diphosphatase (EC 3.6.1.13), act (Q8KP10). Source: Molecular, biochemical, and functional characterization of a Nudix hydrolase protein that stimulates the activity of a nicotinoprotein alcohol dehydrogenase (PMID 12089158).
  forward direction; cofactor Mg2+; recombinant; pH 9.5, 50 °C; Km(ADPribose) 6.3e-05 M, Vmax 0.005797 mol s^-1 g^-1, kcat 129.1 s^-1, concentration(Mg2+) 0.01 M, concentration(ADPribose) 0 to 0.0004 M, kcat/Km(ADPribose) 2.05e+06 M^-1 s^-1
Homo sapiens: ADP-ribose diphosphatase (EC 3.6.1.13).
  forward direction; recombinant; pH 7, 37 °C; Km(ADPribose) 3.161e-05 ± 5.06e-06 M, Vmax 0.0001583 ± 3.517e-05 mol s^-1 g^-1, concentration(unknown compound) 0.0028 mg/ml, concentration(ADPribose) 1e-05 to 0.002 M
Homo sapiens: ADP-ribose diphosphatase (EC 3.6.1.13). Source: Purification and characterization of adenosine diphosphate ribose pyrophosphatase from human erythrocytes (PMID 9693963).
  forward direction; tissue erythrocyte; cofactor Mg2+; rate law Michaelis-Menten; pH 9.5, 37 °C; Vmax 0.0001167 ± 3.333e-06 mol s^-1 g^-1, concentration(ADPribose) 0 to 0.001 M, Km(ADPribose) 0.000169 ± 1.1e-05 M, concentration(Mg2+) 0.002 M
  forward direction; tissue erythrocyte; inhibited by ADP; cofactor Mg2+; rate law Noncompetitive inhibition; pH 9.5, 37 °C; concentration(Mg2+) 0.002 M, concentration(ADP) 0 to 0.001 M, concentration(ADPribose) 0 to 0.001 M, Ki(ADP) 1.6e-05 ± 1.2e-06 M, Km(ADPribose) 0.000169 ± 1.1e-05 M, Vmax 0.0001167 ± 3.333e-06 mol s^-1 g^-1
Homo sapiens: ADP-ribose diphosphatase (EC 3.6.1.13), NUDT5 (Q9UKK9). Source: Cloning, expression and characterization of YSA1H, a human adenosine 5'-diphosphosugar pyrophosphatase possessing a MutT motif (PMID 10567213).
  forward direction; cofactor Mg2+; recombinant; pH 7.5, 37 °C; Km(ADPribose) 6e-05 M, concentration(ADPribose) 0.0003 M, concentration(Mg2+) 0.005 M, Vmax 0.0001333 mol s^-1 g^-1, concentration(unknown compound) 0.00125 mg/ml, kcat 5.5 s^-1
  forward direction; inhibited by F-; cofactor Mg2+
Mus musculus: ADP-ribose diphosphatase (EC 3.6.1.13), Nudt5 (Q9JKX6). Source: Cloning and characterization of a new member of the Nudix hydrolases from human and mouse (PMID 10722730).
  forward direction; recombinant; pH 9, 37 °C; concentration(unknown compound) 0.008 mg/ml, Km(ADPribose) 3.789e-05 ± 4.97e-06 M, concentration(ADPribose) 1e-05 to 0.002 M, Vmax 9.45e-05 ± 7.833e-06 mol s^-1 g^-1
Rattus norvegicus: ADP-ribose diphosphatase (EC 3.6.1.13), Adprm (Q5M886). Source: A specific, low Km ADP-ribose pyrophosphatase from rat liver (PMID 2538346).
  forward direction; tissue liver; cofactor Mg2+; rate law Michaelis-Menten; pH 7.5, 37 °C; concentration(ADPribose) 0 to 6e-06 M, Vmax 6.25e-07 katal g^-1, Km(ADPribose) 5e-07 M, concentration(Mg2+) 0.005 M
Rattus norvegicus: ADP-ribose diphosphatase (EC 3.6.1.13), Nudt9 (Q5XIG0). Source: Rat liver mitochondrial ADP-ribose pyrophosphatase in the matrix space with low Km for free ADP-ribose (PMID 8192656).
  forward direction; tissue liver; cofactor Mg2+; rate law Michaelis-Menten; pH 7.5, 37 °C; Km(ADPribose) 2.5e-06 ± 2e-07 M, Vmax 1.617e-06 ± 5e-08 mol s^-1 g^-1, concentration(Mg2+) 0.005 M, concentration(ADPribose) 0 to 8e-06 M, concentration(unknown compound) 0.0058 mg/ml
Rattus norvegicus: ADP-ribose diphosphatase (EC 3.6.1.13), Nudt5 (Q6AY63). Source: A specific, low Km ADP-ribose pyrophosphatase from rat liver (PMID 2538346).
  forward direction; tissue liver; cofactor Mg2+; rate law Michaelis-Menten; pH 7.5, 37 °C; concentration(ADPribose) 0 to 0.0002 M, Km(ADPribose) 5e-05 M, concentration(Mg2+) 0.005 M, Vmax 3.183e-06 katal g^-1
Rattus norvegicus: Mn2+-dependent ADP-ribose/CDP-alcohol diphosphatase (EC 3.6.1.53), Adprm (Q5M886). Source: Mn2+-dependent ADP-ribose/CDP-alcohol pyrophosphatase: a novel metallophosphoesterase family preferentially expressed in rodent immune cells (PMID 18352857).
  forward direction; tissue liver; activated by Mn2+; rate law Michaelis-Menten; recombinant; pH 7.5, 37 °C; concentration(ADPribose) 0 to 0.0005 M, Km(ADPribose) 3.9e-05 ± 2e-06 M, concentration(Mn2+) 0.0001 M, kcat 12.8 ± 0.2 s^-1, kcat/Km(ADPribose) 3.282e+05 M^-1 s^-1
  forward direction; tissue liver; activated by Mn2+; rate law Michaelis-Menten; recombinant; pH 7.5, 37 °C; concentration(Mn2+) 0 to 0.0001 M, Km(Mn2+) 1e-06 to 4e-06 M, kcat 12.8 ± 0.2 s^-1, concentration(ADPribose) 0.0005 M
Sus scrofa: UDP-sugar diphosphatase (EC 3.6.1.45).
  forward direction; rate law Michaelis-Menten; pH 9, 37 °C; concentration(Mg2+) 0.01 M, Vmax/Km(ADPribose) 0.055 l g^-1 s^-1, Vmax 9.5e-05 mol s^-1 g^-1, Km(ADPribose) 0.0017 M
Thermus thermophilus: ADP-ribose diphosphatase (EC 3.6.1.13), TTHA0528 (Q5SKW5). Source: Molecular mechanism of the Thermus thermophilus ADP-ribose pyrophosphatase from mutational and kinetic studies (PMID 15981998).
  forward direction; rate law Michaelis-Menten; recombinant; pH 7.63, 25 °C; Km(ADPribose) 0.00011 ± 2e-05 M, kcat 10.65 ± 0.36 s^-1, kcat/Km(ADPribose) 9.95e+04 M^-1 s^-1, concentration(ADPribose) 0 to 0.003 M, concentration(unknown compound) 2e-08 to 2e-06 M
  forward direction
  forward direction; inhibited by F-; rate law Mixed inhibition; recombinant; pH 7.63, 25 °C; Ki(F-) 0.00015 M, kcat 10.65 ± 0.36 s^-1, Km(ADPribose) 0.00011 ± 2e-05 M, concentration(unknown compound) 5e-08 M, concentration(ADPribose) 0 to 0.001 M, concentration(F-) 0 to 0.0001 M, Ki(F-) 1.5e-05 M
  forward direction; rate law pH dependence; recombinant; pH 4.87, 25 °C; concentration(ADPribose) 0 to 0.01 M, pKa 6.71 ± 0.04, concentration(unknown compound) 1e-08 to 1e-05 M, pH 4.87 to 10.72, kcat 24.37 ± 0.4 s^-1, pKa 10.84 ± 0.06
  forward direction; cofactor Mn2+; rate law pH dependence; recombinant; pH 4.62, 25 °C; concentration(unknown compound) 5e-09 to 5e-06 M, pKa 8.79 ± 0.15, kcat 1.42 ± 0.14 s^-1, concentration(Mn2+) 0.005 M, pH 4.62 to 8.95, concentration(ADPribose) 0 to 0.002 M, pKa 6.67 ± 0.14
  forward direction; cofactor Zn2+; rate law pH dependence; recombinant; pH 4.62, 25 °C; concentration(Zn2+) 0.005 M, pH 4.62 to 8.95, pKa 6.24 ± 0.2, pKa 8.71 ± 0.19, concentration(ADPribose) 0 to 0.002 M, concentration(unknown compound) 5e-09 to 5e-06 M, kcat 10.97 ± 1.22 s^-1
  forward direction; cofactor Mg2+; rate law pH dependence; recombinant; pH 4.62, 25 °C; concentration(Mg2+) 0.005 M, concentration(unknown compound) 5e-09 to 5e-06 M, kcat 7.34 ± 0.38 s^-1, concentration(ADPribose) 0 to 0.002 M, pH 4.62 to 8.95, pKa 6.86 ± 0.12
Thermus thermophilus: ADP-ribose diphosphatase (EC 3.6.1.13), TT_C0160 (Q72L99). Source: Structural insights into the Thermus thermophilus ADP-ribose pyrophosphatase mechanism via crystal structures with the bound substrate and metal (PMID 15210687).
  forward direction; cofactor Mg2+; pH 7.5, 25 °C; concentration(Mg2+) 0.005 M, kcat/Km(ADPribose) 5e+04 M^-1 s^-1, Km(ADPribose) 0.00011 M, kcat 5.7 s^-1
  forward direction; cofactor Zn2+; pH 7.5, 25 °C; concentration(Zn2+) 0.00025 M, kcat 2.8 s^-1, kcat/Km(ADPribose) 7e+04 M^-1 s^-1, Km(ADPribose) 0.00037 M
  forward direction; cofactor Mg2+
  forward direction; cofactor Zn2+

Reaction: H2O + ADPribose <-> AMP + D-Ribose 5-phosphate (SABIO-RK)